MNXR120129: reaction in the MetaNetX namespace

Reaction: NADH (MNXM10) + 3-methyl-pyrroline-5-carboxylate (MNXM147790) + 2 H(+) (MNXM1) = 4-methyl-proline (MNXM127175) + NAD(+) (MNXM8)
Mass and charge balanced.
Compounds:
- NADH (MNXM10; chebi:57945), C21H27N7O14P2, charge -2, SMILES NC(=O)C1=CN([C@@H]2O[C@H](COP(=O)([O-])OP(=O)([O-])OC[C@H]3O[C@@H](N4C=NC5=C4N=CN=C5N)[C@H](O)[C@@H]3O)[C@@H](O)[C@H]2O)C=CC1
- 3-methyl-pyrroline-5-carboxylate (MNXM147790; metacycM:CPD-17725), C6H8NO2, charge -1, SMILES C[C@H]1C=N[C@H](C(=O)[O-])C1
- H(+) (MNXM1; mnx:PROTON), H, charge 1, SMILES [H+]
- 4-methyl-proline (MNXM127175; metacycM:CPD-17722), C6H11NO2, charge 0, SMILES C[C@H]1C[NH2+][C@H](C(=O)[O-])C1
- NAD(+) (MNXM8; chebi:57540), C21H26N7O14P2, charge -1, SMILES NC(=O)C1=CC=C[N+]([C@@H]2O[C@H](COP(=O)([O-])OP(=O)([O-])OC[C@H]3O[C@@H](N4C=NC5=C4N=CN=C5N)[C@H](O)[C@@H]3O)[C@@H](O)[C@H]2O)=C1

The same reaction in each source database:
- MetaCyc RXN-16491: 3-methyl-pyrroline-5-carboxylate + NADH + 2 H+ => 4-methyl-proline + NAD+
- ModelSEED rxn47350: NADH + 2 H+ + 3-methyl-delta1-pyrroline-5-carboxylic acid = NAD + 4-methyl-proline
